Pathway figure: Polyphenols are extensively metabolized in the liver, while gut microbial communities further convert them into bioactive metabolites that reach the liver via the enterohepatic circulation
Paper: Dietary polyphenols and hepatocellular carcinoma: protective mechanisms, challenges, and future directions. Tonghua Yang, et al. Discov Oncol. 2026 Dec;17(NA). PMC13149722, F6
Text mining of the figure suggests these Homo sapiens genes: IL1A, IL1B, TNF, IL6, FUT1

Caption: Polyphenols are extensively metabolized in the liver, while gut microbial communities further convert them into bioactive metabolites that reach the liver via the enterohepatic circulation. These compounds and their metabolites exert protective effects by modulating key pathological processes, including oxidative stress, lipid peroxidation, mitochondrial dysfunction, endoplasmic reticulum (ER) stress, inflammation, and immune responses. Polyphenols also influence gut barrier integrity, microbiome composition, and regulatory T cell (Treg) activity, thereby intervening in critical pathways such as adipocyte dysfunction, insulin resistance, hepatic steatosis, fibrosis, and hepatocellular injury. Collectively, these mechanisms underline the potential of polyphenols to disrupt the progression from metabolic imbalance to NASH and advanced liver disease
